Compound: Benzo[a]pyrene
KEGG compound C07535
Also called: Benzpyrene

## Properties
* Formula: C20H12
* Exact mass: 252.0939
* Mol weight: 252.31

## Reactions
* Benzo[a]pyrene + NADPH + Oxygen + H+ <=> Benzo[a]pyrene-9,10-oxide + NADP+ + H2O (R07079, EC 1.14.14.1, 1.14.14.-)
* Benzo[a]pyrene + NADPH + Oxygen + H+ <=> Benzo[a]pyrene-7,8-oxide + NADP+ + H2O (R07080, EC 1.14.14.1, 1.14.14.-)
* Benzo[a]pyrene + NADPH + Oxygen + H+ <=> Benzo[a]pyrene-4,5-oxide + NADP+ + H2O (R07081, EC 1.14.14.1, 1.14.14.-)
* Benzo[a]pyrene + Oxygen + NADH + H+ <=> Benzo[a]pyrene-cis-9,10-dihydrodiol + NAD+ (R09159, EC 1.14.12.12)
* Benzo[a]pyrene + Oxygen + NADH + H+ <=> Benzo[a]pyrene-cis-7,8-dihydrodiol + NAD+ (R09160, EC 1.14.12.-)
* Benzo[a]pyrene + Oxygen + NADH + H+ <=> Benzo[a]pyrene-cis-4,5-dihydrodiol + NAD+ (R09204, EC 1.14.12.-)
* Benzo[a]pyrene + NADH + H+ + Oxygen <=> Benzo[a]pyrene-cis-11,12-dihydrodiol + NAD+ (R09209, EC 1.14.12.-)
* Benzo[a]pyrene + Oxygen <=> Benzo[a]pyrene-11,12-epoxide (R09210, EC 1.14.-.-)

## Pathways
* Polycyclic aromatic hydrocarbon degradation (map00624)
* Metabolism of xenobiotics by cytochrome P450 (map00980)
* Microbial metabolism in diverse environments (map01120)
* Chemical carcinogenesis - DNA adducts (map05204)
* Chemical carcinogenesis - receptor activation (map05207)
* Chemical carcinogenesis - reactive oxygen species (map05208)

## Networks
* Nuclear receptor signaling (cancer) (nt06227)
* DNA adduct formation (cancer) (nt06250)
* CYP-mediated ROS formation (cancer) (nt06251)

## Cross-references
* CAS: 50-32-8
* PubChem: 9738
* ChEBI: 29865
* PDB-CCD: W62[PDBj]
* J-GLOBAL: J2.297G
